Reaction: NAD+ + 2-Amino-3-hydroxyvalerate <-> NADH + H+ + 2-Amino-3-oxovaleratee (SABIO-RK)

Escherichia coli: L-threonine 3-dehydrogenase (EC 1.1.1.103), tdh (P07913). Source: L-threonine dehydrogenase. Purification and properties of the homogeneous enzyme from Escherichia coli K-12 (PMID 6780553).
  2-Amino-3-hydroxyvalerate + NAD+ => NADH + 2-Amino-3-oxovaleratee + H+; concentration(2-Amino-3-hydroxyvalerate) 0.125 M, Vmax 0.0006745 mol s^-1 g^-1, concentration(NAD+) 0.005 M